YWHAZ: innate immunity interactions
Curated in InnateDB. Organism: Homo sapiens.

ATF1 physically associates with the YWHAZ gene (physical association). chromatin immunoprecipitation assay, epithelial cell, uterine cervix, PMID 24690670
ATF1 physically associates with the YWHAZ gene (physical association). electrophoretic mobility supershift assay, PMID 24690670
ATF1 physically associates with the YWHAZ gene (physical association). pull down, PMID 24690670
ATF2 (CREB) physically associates with the YWHAZ gene (physical association). chromatin immunoprecipitation assay, epithelial cell, uterine cervix, PMID 24690670
ATF2 (CREB) physically associates with the YWHAZ gene (physical association). electrophoretic mobility supershift assay, PMID 24690670
ATF2 (CREB) physically associates with the YWHAZ gene (physical association). pull down, PMID 24690670
GCH1 physically associates with YWHAZ (physical association). coimmunoprecipitation, epithelial cell, embryonic kidney cell line, PMID 21988832
GCH1 physically associates with YWHAZ (physical association). pull down, epithelial cell, embryonic kidney cell line, PMID 21988832
YWHAZ physically associates with ZAK (physical association). coimmunoprecipitation, epithelial cell, embryonic kidney cell line, PMID 21988832
YWHAZ physically associates with ZAK (physical association). pull down, epithelial cell, embryonic kidney cell line, PMID 21988832